Distribution of dNdS values for genes encoding proteins involved in upstream and downstream NFLs across various signaling networks
How the Structure of Signaling Regulation Evolves: Insights from an Evolutionary Model. Danial Asgari, et al. bioRxiv. 2024 Oct 25;42(5). PMC11526956, F1

The rate of change for genes encoding upstream and downstream NFLs is shown on the left. The biological pathway is indicated in the parenthesis. The function of Upstream and downstream NFLs within various signaling pathways is summarized on the right. The upstream NFLs interact with a receptor (R), while downstream NFLs interact with transcription factors that activate target genes. These interactions are either direct or indirect (e.g., with peptidoglycan shown as PG). Genes involved in Imd and Toll are from D. melanogaster and the rest are human genes. The data for human genes are from Liu et al. (2014) except for IKBα which is from Song et al. (2012). The data for D. melanogaster is from Sackton et al. (2007) except for Pirk which is from Han et al. (2013). The downstream genes generally have low dNdS values (all except for Cactus ≤ 0.08) and the variance amongst downstream genes (sd=0.028) is lower than upstream ones (sd=0.053)

Possible Homo sapiens genes, matched automatically to the figure's text: DKK3, SOCS1, LATS2, LATS1, AXIN2, CTNNB1
